MNXR200034: reaction in the MetaNetX namespace

Reaction: 8-iso-prostaglandin F2alpha = (5Z,8Z,11Z,14Z)-eicosatetraenoate + O2 + H2O
Mass and charge balanced.

The same reaction in each source database:
- MetaCyc RXN-23417: arachidonate + dioxygen + H2O => 8-epi-prostaglandin F2alpha
